A KEGG ortholog group

Name of this ortholog: NEDD4-binding protein 3
KEGG ortholog K26473
Symbol: N4BP3

Genes in model organisms:
* Homo sapiens (human): N4BP3
* Mus musculus (house mouse): N4bp3
